A KEGG ortholog group

## Functional classification
KEGG Orthology (KO) > Not Included in Pathway or Brite > Unclassified: genetic information processing > Protein processing

The ortholog described above: xanthine dehydrogenase accessory factor
KEGG ortholog K07402
Symbol: xdhC

## Genes in model organisms
Escherichia coli K-12 MG1655: paoD, yqeB
Bacillus subtilis subsp. subtilis 168: pucA
Mycobacterium tuberculosis H37Rv: Rv0372c, Rv0376c
Pseudomonas aeruginosa PAO1: PA1522, PA4618

## Cross-references
COG: COG1975

## References
Leimkuhler S and Klipp W. Role of XDHC in Molybdenum cofactor insertion into xanthine dehydrogenase of Rhodobacter capsulatus. J Bacteriol 181:2745-51 (1999) doi:10.1128/JB.181.9.2745-2751.1999
